Reaction: H2O + Folate <-> L-Glutamate + Pteroic acid (SABIO-RK)
MetaNetX Reaction: MNXR151125
MetaCyc Reaction: 3.4.17.11-RXN

Pseudomonas sp.: glutamate carboxypeptidase (EC 3.4.17.11), cpg2 (P06621). Source: Purification and properties of carboxypeptidase G2 from Pseudomonas sp. strain RS-16. Use of a novel triazine dye affinity method (PMID 3838935).
  H2O + Folate => L-Glutamate + Pteroic acid; cofactor Zn2+; rate law Michaelis-Menten; pH 7.3, 37 °C; concentration(unknown compound) 1.667e-06 to 1.667e-05 katal l^-1, Km(Folate) 4e-06 M, concentration(Zn2+) 0.00026 M